Bispyribac: biotransformation pathway (enviPath, EAWAG-SOIL)

Bispyribac-sodium was well degradable in both soils under aerobic conditions. In the course of the experiment, several 14C-regions were detected and quantified together with unaltered bispyribac-sodium and material remaining at the origin of the TLC separation. However, only two major degradation products occurred, i.e. amounted to > 10% of the applied radioactivity at any time during the study. The first metabolite was identified as DesMe-2023 (M06), with a maximum of 12.8% and 14.4% of the applied radioactivity on day 3 in Isola della Scala soil (pyrimidine-label and phenyl-label, respectively). The corresponding maximum values for the Nogarole Rocca soil were below 10% (7.9 and 8.7% at day 7) of the applied radioactivity. The second major metabolite was Na-BX-180 (M05), with maximum values of 5.9% (pyrimidine-label) and 15.0% (phenyl-label) on day 15 in Isola della Scala soil. The corresponding maximum values for the Nogarole Rocca soil were 7.5% (pyrimidine-label, day 57) and 14.7% (phenyl-label, day 119). A minor degradation product, identified as Na-DesMe-180 (M10), occurred mainly in Isola della Scala soil, in which the maximum was 1.4% (pyrimidine-label, day 15) and 3.3% (phenyl-label, day 57). Another minor degradation product, identified as an isomer of Na-DesMe-180 (M10), was found several times above the limit of quantitation (LOQ) in the test series of Nogarole Rocca soil, especially towards the later sampling dates. For this compound, the maximum was 4.8% (pyrimidine-label) and 5.5% (phenyl-label) of the applied radioactivity both on day 91, decreasing to 3.6% and 4.2% on day 119. All the other individual 14C-regions detected (including “origin”), corresponded to < 3.6% and < 2.0% of the applied radioactivity for the soils Isola della Scala and Nogarole Rocca, respectively. They showed no trend towards an increase at the end of the test. Two of these trace metabolites were characterised as Me2BA (M03) and MeBA (M04). Comparing the analytical results received from the test series with the different radiolabels, it was shown that there is no relevant difference in product formation in the soil extracts. The predominant portion of degradation products contained both, the phenyl ring as well as at least one of the two pyrimidine rings. After the initial desmethylation step of one of the pyrimidinyl moieties of bispyribac-sodium, leading to DesMe-2023 (M06), the molecule was further degraded to Na-BX-180 (M05), and finally to CO2. Na-BX-180 (M05) may have been formed directly from the parent compound as well. The study demonstrated that bispyribac-sodium was well degraded in aerobic soil. The major metabolites formed are further degraded and, therefore, do not accumulate in soil.